Organism: Mus musculus
Source: PhosphoSitePlus regulatory sites

Modified sites with a known effect (1):
- K167 dimethylation: IVLGHATkSFPSSPS | function: molecular association, regulation | protein binding: HP1 alpha (induced); CBX3 (induced) | PMID 17707231

Protein: Ehmt2 (euchromatic histone lysine N-methyltransferase 2)
Protein type: Amino Acid Metabolism - lysine degradation; EC 2.1.1.43; METHYLTRANSFERASE; Methyltransferase; Methyltransferase, protein lysine
UniProt: Q9Z148
